One subsystem of Sco-GEM, a genome-scale metabolic model of Streptomyces coelicolor A3(2): 1 reaction.
The model file names no subsystems; reactions are grouped by the subsystem or pathway that their identifiers have in BiGG, VMH, KEGG or MetaCyc, so a group may be only a fragment of its pathway.

- (2Z,4E)-2-amino-6-oxohexa-2,4-dienoate => H2O + picolinate in the cytoplasm. Picolinate dehydratase (spontaneous), no gene assigned.

Subsystem: L-tryptophan degradation XI (mammalian, via kynurenine)